EC 1.1.1.14: L-iditol 2-dehydrogenase (BRENDA) (part 1 of 4)
Synonyms: ADH, D-sorbitol dehydrogenase, dehydrogenase, L-iditol, Dgeo_2865, glucitol dehydrogenase, GoSCR, L-iditol 2-dehydrogenase, L-iditol dehydrogenase (sorbitol), L-iditol:NAD oxidoreductase, L-iditol:NAD+ 5-oxidoreductase, LeSDH, MdSDH5, More, NAD+-dependent sorbitol dehydrogenase, NAD-dependent polyol dehydrogenase, NAD-dependent sorbitol dehydrogenase, NAD-SDH, NAD-sorbitol dehydrogenase, PDH-11300, polyol dehydrogenase, Protein tms1, SDH, SldA, SLDH, SOR, Sor1, Sor2, sorbitol dehydrogenase, sorbitol dehydrogenase 1, sorbitol dehydrogenase 2, sorbitol related enzyme, SORD
BRENDA pathways: degradation of sugar alcohols; ethanol fermentation
KEGG pathways: Biosynthesis of secondary metabolites; Fatty acid degradation; Fructose and mannose metabolism; Galactose metabolism; Glycerolipid metabolism; Glycolysis / Gluconeogenesis; Glyoxylate and dicarboxylate metabolism; Microbial metabolism in diverse environments; Pentose and glucuronate interconversions; Pyruvate metabolism
MetaCyc pathways: D-arabinitol degradation I; D-arabinose degradation V; D-sorbitol degradation I; D-threitol degradation; L-threitol degradation; acetaldehyde biosynthesis I; acetylene degradation (anaerobic); cytidine-5'-diphosphate-glycerol biosynthesis; ethanol degradation I; ethanol degradation II; ethanolamine utilization; ethylbenzene degradation (anaerobic); ethylene glycol degradation; glycerol degradation II; glycerol degradation V; heterolactic fermentation; mixed acid fermentation; pyruvate fermentation to ethanol I; pyruvate fermentation to ethanol II; pyruvate fermentation to ethanol III; ribitol degradation I; superpathway of fermentation (Chlamydomonas reinhardtii); xylitol degradation I

Protein:
- Ovis aries, Rattus norvegicus, Canis lupus familiaris, Homo sapiens, Mus musculus, Equus caballus, Scheffersomyces stipitis, Pseudomonas sp., Bacillus subtilis, Cereibacter sphaeroides, Cereibacter sphaeroides Si4 / DSM 8371, Bos taurus, Priestia megaterium, Gluconobacter oxydans, Gluconobacter oxydans IFO3257, Gluconobacter oxydans IFO 3255, Mammalia, Gluconobacter sp., Gallus gallus, Candida sp. HA 167, Malus domestica, Fragaria x ananassa, Saccharomyces bayanus, Saccharomyces kudriavzevii, Saccharomyces paradoxus, Komagataella pastoris, Komagataella pastoris BICC 9450 [Leissing 1982, Jeffery 1981, Dooley 1979, Leissing 1978, Gerlach 1974, Myers 1973, Rehg 1977, Smith 1962, Williams-Ashman 1957, Bailey 1981, Rizzi 1989a, Rizzi 1989b, Schneider 1991, Ng 1992, Lindstad 1994, Schauder 1995, Lindstad 1995, Maret 1996, Kvernmo 1996, Lindstad 1996, Marini 1997, Takayuki 1999, Adachi 1999, Marini 2000, Boguslawski 1980]
- further papers [Darmanin 2003, Sugisawa 2002, El-Kabbani 2004, Parmentier 2003, Philippsen 2005, Marini 2005, Karacaoglan 2005, Klimacek 2007, Hellgren 2007, Nosarzewski 2007, Duangsrisai 2007, Lanaspa 2009, Landau 2010, Deregowska 2015, Periyasamy 2013]
- (Kloeckera sp.) No. 2201; [Candida] boidinii [Vongsuvanlert 1988]
- C57/B6 mice; Mus musculus [Lanaspa 2009]
- CD1 mice; Mus musculus [Cao 2009]
- apple; cv Granny Smith; Malus domestica [Negm 1979]
- apple; cv. Ourin; Malus domestica [Yamaguchi 1994]
- commercial preparation; Ovis aries [Klimacek 2007, Krezel 2008]
- expression of isoform Sdh1 is elevated in high-sugar mutants, after sugar injections, and more pronounced when transfected tissues are incubated at low oxygen concentrations; Zea mays [de Sousa 2008]
- gene sldA; Gluconobacter oxydans, Gluconobacter oxydans IFO 3255 [Shinjoh 2002]
- guinea pig; Cavia porcellus [King 1959]
- japanese pear; Pyrus pyrifolia [Oura 2000]
- precursor; gene sldA; Gluconobacter oxydans, Gluconobacter oxydans IFO 3255 [Hoshino 2003]
- ram; Ovis aries [King 1959]
- Dgeo_2865 (Q1J2J0); Deinococcus geothermalis, Deinococcus geothermalis DSM 11300 [Wulf 2012]
- GOX2181 (Q5FNX9); Gluconobacter oxydans, Gluconobacter oxydans 621H [Cui 2017]
- LeSDH (Q3C2L6); Solanum lycopersicum [Dong 2019]
- LeSDH (Q3C2L6) (MIll. cv. Momotaro); Solanum lycopersicum [Ohta 2005]
- Q6EM42, Q6EM45, Q6EM46 (Q6EM42: isozyme SDH9; enzyme is encoded by 9 different genes encoding isozymes SDH1-SDH9; Q6EM45: isozyme SDH2; enzyme is encoded by 9 different genes encoding isozymes SDH1-SDH9; Q6EM46: isozyme SDH1; enzyme is encoded by 9 different genes encoding isozymes SDH1-SDH9); Malus domestica [Nosarszewski 2004]
- Q9KWR5; Gluconobacter oxydans, Gluconobacter oxydans G624 (FERM BP-4415) [Shibata 2000, Selvaraj 2016]
- SDH6 (Q5I6M3), SDH5 (Q5I6M4) (SDH6 (Q5I6M3): MdSDH6; cv. Starkrimson, gene MdSDH6; SDH5 (Q5I6M4): MdSDH5; cv. Starkrimson, gene MdSDH5); Malus domestica [Wang 2009]
- SOR1 (P35497), SOR2 (Q07786) (SOR1 (P35497): gene SOR1; SOR2 (Q07786): gene SOR2); Saccharomyces cerevisiae [Adamczyk 2016, Deregowska 2015]
- SORD (Q00796); Homo sapiens [Pauly 2003]

Reaction and mechanism:
- L-iditol + NAD+ = L-sorbose + NADH + H+ (ordered catalytic mechanism and substrate binding); Homo sapiens, Rattus norvegicus, Mammalia [El-Kabbani 2004]
- L-iditol + NAD+ = L-sorbose + NADH + H+ (ordered catalytic mechanism and substrate binding, active site structure); Ovis aries [El-Kabbani 2004]

Natural substrates and products:
- 2-hydroxyacetophenone + NADH + H+ -> (S)-1-phenyl-1,2-ethanediol + NAD+; Gluconobacter oxydans, Gluconobacter oxydans 621H [Cui 2017]
- D-sorbitol + acceptor -> L-sorbose + reduced acceptor; Gluconobacter oxydans [Selvaraj 2016]
- D-sorbitol + NAD+ -> D-fructose + NADH + H+; Mus musculus [Cao 2009]
- D-sorbitol + NAD+ -> D-fructose + NADH + H+ (second step of the polyol pathway of glucose metabolism); Rattus norvegicus, Ovis aries, Mammalia [El-Kabbani 2004]
- D-sorbitol + NAD+ -> D-fructose + NADH + H+ (second step of the polyol pathway of glucose metabolism, important in diabetic disease and hyperglycaemia); Homo sapiens [El-Kabbani 2004]
- D-sorbitol + NAD+ -> L-sorbose + NADH + H+; Gluconobacter oxydans, Gluconobacter oxydans IFO 3255 [Hoshino 2003]
- D-sorbitol + NAD+ -> L-sorbose + NADH + H+ (enzyme is the main L-sorbose producing activity in the cell); Gluconobacter oxydans, Gluconobacter oxydans IFO 3255 [Shinjoh 2002]
- D-sorbitol + NAD+ -> L-sorbose + NADH + H+ (part of the polyol pathway that interconverts glucose and fructose); Homo sapiens [Pauly 2003]
- D-sorbitol + NAD+ -> L-sorbose + NADH + H+ (the primary enzyme responsible for metabolism of the major phloem-transported carbohydrate sorbitol, present and active during apple fruit set and early development); Malus domestica [Nosarszewski 2004]
- D-sorbitol + NAD+ <=> D-fructose + NADH + H+; Komagataella pastoris, Komagataella pastoris BICC 9450 [Periyasamy 2013]
- sorbitol + NAD+ -> D-fructose + NADH; Rattus norvegicus [Gerlach 1974, Rehg 1977]
- sorbitol + NAD+ <=> D-fructose + NADH; Homo sapiens [Gerlach 1974]
- xylitol + NAD+ <=> D-xylulose + NADH + H+; Scheffersomyces stipitis [Rizzi 1989a]

Substrates and products:
- an enantiocomplementary carbonyl reductase, polyol dehydrogenase (GoSCR) from Gluconobacter oxydans is discovered to convert 2-hydroxyacetophenone (2-HAP) to (S)-1-phenyl-1,2-ethanediol ((S)-PED) with excellent stereochemical selectivity. No activity with NADPH; Gluconobacter oxydans, Gluconobacter oxydans 621H [Cui 2017]
- no activity against D-xylitol, D-ribitol, D-inositol or glycerol; Gluconobacter oxydans, Gluconobacter oxydans G624 (FERM BP-4415) [Shibata 2000]
- no activity with 2-deoxy-D-sorbitol and 2-fluoro-D-sorbitol, 3-fluoro-D-sorbitol and 4-fluoro-D-sorbitol are poor substrates; Ovis aries [El-Kabbani 2004]
- no activity with D-glucose, D-fructose, L-sorbose, methanol, ethanol, and sucrose; Gluconobacter oxydans, Gluconobacter oxydans IFO 3255 [Sugisawa 2002]
- 1,2-butanediol + NAD+ -> ? + NADH + H+; Deinococcus geothermalis, Deinococcus geothermalis DSM 11300 [Wulf 2012]
- 1,2-hexanediol + NAD+ -> ? + NADH + H+; Deinococcus geothermalis, Deinococcus geothermalis DSM 11300 [Wulf 2012]
- 2-hydroxyacetophenone + NADH + H+ -> (S)-1-phenyl-1,2-ethanediol + NAD+ (99% enantiomeric excess); Gluconobacter oxydans, Gluconobacter oxydans 621H [Cui 2017]
- 3-deoxy-D-sorbitol + NAD+ -> ? + NADH; Ovis aries [El-Kabbani 2004]
- 3-fluoro-D-sorbitol + NAD+ <=> 3-fluoro-D-fructose + NADH + H+; Ovis aries [El-Kabbani 2004]
- 4-deoxy-D-sorbitol + NAD+ <=> 4-deoxy-D-fructose + NADH + H+; Ovis aries [El-Kabbani 2004]
- 4-fluoro-D-sorbitol + NAD+ <=> 4-fluoro-D-fructose + NADH + H+; Ovis aries [El-Kabbani 2004]
- 6-deoxy-D-sorbitol + NAD+ -> ? + NADH (nearly 2fold higher activity compared to D-sorbitol); Ovis aries [El-Kabbani 2004]
- 6-fluoro-D-sorbitol + NAD+ -> ? + NADH (over 2fold higher activity compared to D-sorbitol, best substrate); Ovis aries [El-Kabbani 2004]
- D-adonitol + NAD+ -> D-ribulose + NADH; Gluconobacter oxydans [Sugisawa 2002]
- D-arabinose + NADH -> ? (low activity); Pseudomonas sp., [Candida] boidinii [Schneider 1991, Vongsuvanlert 1988]
- D-arabitol + NAD(P)+ -> D-xylulose + NAD(P)H + H+; Gluconobacter oxydans, Gluconobacter oxydans G624 (FERM BP-4415) [Shibata 2000]
- D-arabitol + NAD+ -> ? (D-arabinitol is identical, low activity); Rattus norvegicus, Ovis aries, Pseudomonas sp., Cereibacter sphaeroides, Cereibacter sphaeroides Si4 / DSM 8371, [Candida] boidinii [Leissing 1982, King 1959, Schneider 1991, Schauder 1995, Vongsuvanlert 1988]
- D-arabitol + NAD+ -> D-xylulose + NADH + H+ (best substrate); Gluconobacter oxydans, Gluconobacter oxydans IFO 3255 [Sugisawa 2002]
- D-fructose + NADH + H+ -> D-sorbitol + NAD+; Rattus norvegicus, Ovis aries, Malus domestica, Equus caballus, Scheffersomyces stipitis, Pseudomonas sp., Cereibacter sphaeroides, Homo sapiens, Bos taurus, Gluconobacter oxydans, Gluconobacter oxydans IFO3257, [Candida] boidinii [Leissing 1982, Negm 1979, Leissing 1978, Rehg 1977, Bailey 1981, Rizzi 1989a, Schneider 1991, Yamaguchi 1994, Schauder 1995, Lindstad 1995, Maret 1996, Marini 1997, Adachi 1999, Marini 2000, Boguslawski 1980, Vongsuvanlert 1988, Marini 2005]
- D-fructose + NADH + H+ <=> D-sorbitol + NAD+; Zea mays [de Sousa 2008]
- D-fructose + NADH -> ?; Gluconobacter sp. [Parmentier 2003]
- D-galactitol + NAD+ -> D-tagatose + NADH; Rattus norvegicus, Bacillus subtilis [Rehg 1977, Ng 1992]
- D-galactitol + NAD+ -> D-tagatose + NADH (low activity); Equus caballus [Bailey 1981]
- D-galactitol + NAD+ -> D-tagatose + NADH + H+; Deinococcus geothermalis, Deinococcus geothermalis DSM 11300 [Wulf 2012]
- D-galactitol + NAD+ <=> D-tagatose + NADH; Pseudomonas sp., Cereibacter sphaeroides [Schneider 1991, Schauder 1995]
- D-glucitol + NAD+ <=> D-fructose + NADH + H+; Pseudomonas sp., Cereibacter sphaeroides [Schneider 1991, Schauder 1995]
- D-gluconate + NAD+ -> ? (low activity); Gluconobacter oxydans [Sugisawa 2002]
- D-glucose + NADH -> ? (low activity); [Candida] boidinii [Vongsuvanlert 1988]
- D-glycero-D-gluco-heptitol + NAD+ -> ?; Ovis aries [Smith 1962]
- D-mannitol + NAD(P)+ -> D-fructose + NAD(P)H + H+; Gluconobacter oxydans, Gluconobacter oxydans G624 (FERM BP-4415) [Shibata 2000]
- D-mannitol + NAD+ -> ?; Rattus norvegicus, Ovis aries, Malus domestica, Equus caballus, [Candida] boidinii [Leissing 1982, Negm 1979, Leissing 1978, Rehg 1977, King 1959, Bailey 1981, Yamaguchi 1994, Vongsuvanlert 1988]
- D-mannitol + NAD+ -> ? (6% of the activity with D-sorbitol); Solanum lycopersicum [Ohta 2005]
- D-mannitol + NAD+ -> ? (low activity); Rattus norvegicus, Cavia porcellus, Pseudomonas sp., Bacillus subtilis, Cereibacter sphaeroides, Bos taurus, Gluconobacter oxydans, Gluconobacter oxydans IFO3257 [Williams-Ashman 1957, King 1959, Schneider 1991, Ng 1992, Schauder 1995, Marini 1997, Adachi 1999]
- D-mannitol + NAD+ -> D-fructose + NADH + H+; Gluconobacter oxydans, Gluconobacter oxydans IFO 3255 [Hoshino 2003, Sugisawa 2002]
- D-mannose + NADH -> ? (low activity); Pseudomonas sp. [Schneider 1991]
- D-psicose + NADH -> ?; Homo sapiens [Maret 1996]
- D-raffinose + NADH -> ? (low activity); Ovis aries [Boguslawski 1980]
- D-ribitol + NAD+ -> ?; Rattus norvegicus, Ovis aries, Malus domestica, Cavia porcellus, Equus caballus, Scheffersomyces stipitis, Bacillus subtilis, Bos taurus, Pyrus pyrifolia, [Candida] boidinii [Leissing 1982, Negm 1979, Leissing 1978, Rehg 1977, Smith 1962, Williams-Ashman 1957, King 1959, Bailey 1981, Rizzi 1989a, Ng 1992, Yamaguchi 1994, Marini 1997, Oura 2000, Vongsuvanlert 1988]
- D-ribose + NADH -> ? (low activity); [Candida] boidinii [Vongsuvanlert 1988]
- D-ribulose + NADH -> ?; Rattus norvegicus, Homo sapiens, Bos taurus, Ovis aries, [Candida] boidinii [Rehg 1977, Maret 1996, Marini 1997, Boguslawski 1980, Vongsuvanlert 1988]
- D-sorbitol + 2,6-dichlorophenolindophenol -> L-sorbose + ? (electron acceptor: i.e. DCIP); Gluconobacter oxydans [Sugisawa 2002]
- D-sorbitol + NAD(P)+ -> L-sorbose + NAD(P)H + H+; Gluconobacter oxydans, Gluconobacter oxydans G624 (FERM BP-4415) [Shibata 2000]
- D-sorbitol + NAD+ -> ? + NADH + H+; Homo sapiens [Landau 2010]
- D-sorbitol + NAD+ -> D-fructose + NADH + H+; Rattus norvegicus, Ovis aries, Malus domestica, Cavia porcellus, Equus caballus, Scheffersomyces stipitis, Bacillus subtilis, Homo sapiens, Bos taurus, Pyrus pyrifolia, [Candida] boidinii, Candida sp. HA 167 [Leissing 1982, Negm 1979, Leissing 1978, Rehg 1977, Smith 1962, Williams-Ashman 1957, King 1959, Bailey 1981, Rizzi 1989a, Ng 1992, Yamaguchi 1994, Lindstad 1994, Lindstad 1995, Maret 1996, Lindstad 1996, Marini 1997, Oura 2000, Vongsuvanlert 1988, Klimacek 2007, Hellgren 2007]
- D-sorbitol + NAD+ -> D-fructose + NADH + H+ (i.e. D-glucitol, dissociation of the enzyme-coenzyme binary complex is the rate-limiting step); Rattus norvegicus, Mammalia [El-Kabbani 2004]
- D-sorbitol + NAD+ -> D-fructose + NADH + H+ (i.e. D-glucitol, dissociation of the enzyme-coenzyme binary complex is the rate-limiting step, 2- and 4-hydroxy groups of D-sorbitol are important for substrate bindig); Ovis aries [El-Kabbani 2004]
- D-sorbitol + NAD+ -> D-fructose + NADH + H+ (i.e. D-glucitol, dissociation of the enzyme-coenzyme binary complex is the rate-limiting step, interaction of Zn2+ with Ser46 and the oxygen atom of the 2-hydroxy and the 4-hydroxy groups is important for substrate binding); Homo sapiens [El-Kabbani 2004]
- D-sorbitol + NAD+ -> L-sorbose + NADH + H+; Gluconobacter oxydans, Gluconobacter oxydans IFO 3255, Gluconobacter sp., Malus domestica, Homo sapiens, Deinococcus geothermalis, Deinococcus geothermalis DSM 11300 [Shinjoh 2002, Sugisawa 2002, Parmentier 2003, Nosarszewski 2004, Pauly 2003, Wulf 2012]
- D-sorbitol + NAD+ <=> D-fructose + NADH + H+; Ovis aries, Pseudomonas sp., Cereibacter sphaeroides, Cereibacter sphaeroides Si4 / DSM 8371, Priestia megaterium, Gluconobacter oxydans, Gluconobacter oxydans IFO3257, Gallus gallus, Solanum lycopersicum, Zea mays [King 1959, Schneider 1991, Schauder 1995, Takayuki 1999, Adachi 1999, Karacaoglan 2005, Ohta 2005, de Sousa 2008]
- D-sorbose + NADH -> ? (low activity); Homo sapiens [Maret 1996]
- D-tagatose + NADH -> D-galactitol + NAD+; Homo sapiens [Maret 1996]
- D-tagatose + NADH <=> D-galactitol + NAD+; Pseudomonas sp., Cereibacter sphaeroides [Schneider 1991, Schauder 1995]
- D-xylitol + NAD+ -> ?; Rattus norvegicus, Ovis aries, Malus domestica, Cavia porcellus, Equus caballus, Scheffersomyces stipitis, Bacillus subtilis, Bos taurus, Gluconobacter oxydans, Gluconobacter oxydans IFO3257, Pyrus pyrifolia, [Candida] boidinii [Leissing 1982, Negm 1979, Leissing 1978, Rehg 1977, Smith 1962, Williams-Ashman 1957, King 1959, Bailey 1981, Rizzi 1989a, Ng 1992, Yamaguchi 1994, Marini 1997, Adachi 1999, Oura 2000, Vongsuvanlert 1988, Hellgren 2007]
- D-xylitol + NAD+ -> ? (low activity); Pseudomonas sp., Cereibacter sphaeroides [Schneider 1991, Schauder 1995]
- D-xylitol + NAD+ -> ? + NADH + H+; Deinococcus geothermalis, Deinococcus geothermalis DSM 11300 [Wulf 2012]
- D-xylitol + NADP+ -> ? + NADPH + H+ (NADP+ is not a cofactor for wild-type, but for a substrate-binding loop chimera); Deinococcus geothermalis [Wulf 2012]
- D-xylose + NADH -> ? (low activity); Ovis aries, [Candida] boidinii [Boguslawski 1980, Vongsuvanlert 1988]
- D-xylulose + NADH -> ?; Scheffersomyces stipitis, Homo sapiens, Gluconobacter oxydans, Gluconobacter oxydans IFO3257, Ovis aries, [Candida] boidinii [Rizzi 1989a, Maret 1996, Adachi 1999, Boguslawski 1980, Vongsuvanlert 1988]
- D-xylulose + NADH -> ? (low activity); Pseudomonas sp., Cereibacter sphaeroides, Cereibacter sphaeroides Si4 / DSM 8371 [Schneider 1991, Schauder 1995]
- erythritol + NAD+ -> ?; Scheffersomyces stipitis [Rizzi 1989a]
- erythritol + NAD+ -> ? (13% of the activity with D-sorbitol); Solanum lycopersicum [Ohta 2005]
- erythritol + NAD+ -> ? (low activity); Pyrus pyrifolia [Oura 2000]
- ethanol + NAD+ -> acetaldehyde + NADH; Malus domestica, Rattus norvegicus [Yamaguchi 1994, Hellgren 2007]
- ethanol + NAD+ -> acetaldehyde + NADH (low activity); Pyrus pyrifolia [Oura 2000]
- glycerol + NAD+ -> ? (low activity); Ovis aries [Boguslawski 1980]
- glycerol + NAD+ -> dihydroxyacetone + NADH + H+; Gluconobacter oxydans, Gluconobacter oxydans IFO 3255 [Hoshino 2003, Sugisawa 2002]
- L-arabitol + NAD+ -> ?; Malus domestica, Rattus norvegicus, Ovis aries, Cavia porcellus, Cereibacter sphaeroides, Cereibacter sphaeroides Si4 / DSM 8371 [Negm 1979, Rehg 1977, Smith 1962, King 1959, Bailey 1981, Schauder 1995]
- L-arabitol + NAD+ -> ? (13% of the activity with D-sorbitol); Solanum lycopersicum [Ohta 2005]
- L-arabitol + NAD+ -> ? (low activity); Equus caballus, Malus domestica, Pyrus pyrifolia [Bailey 1981, Yamaguchi 1994, Oura 2000]
- L-erythrulose + NADH -> ?; Homo sapiens [Maret 1996]
- L-iditol + NAD+ -> ?; Rattus norvegicus, Homo sapiens, Ovis aries, Cavia porcellus, Equus caballus, Scheffersomyces stipitis, Pseudomonas sp., Bacillus subtilis, Cereibacter sphaeroides, Cereibacter sphaeroides Si4 / DSM 8371, Bos taurus, Pyrus pyrifolia [Leissing 1978, Gerlach 1974, Smith 1962, Williams-Ashman 1957, King 1959, Bailey 1981, Rizzi 1989a, Schneider 1991, Ng 1992, Schauder 1995, Marini 1997, Oura 2000]
- L-iditol + NAD+ -> ? (79% of the activity with D-sorbitol); Solanum lycopersicum [Ohta 2005]
- L-iditol + NAD+ -> ? (low activity); [Candida] boidinii [Vongsuvanlert 1988]
- L-rhamnose + NADH -> ? (low activity); [Candida] boidinii [Vongsuvanlert 1988]
- L-sorbose + NADH -> ?; Rattus norvegicus, Malus domestica, Equus caballus, Scheffersomyces stipitis, Homo sapiens, Bos taurus [Leissing 1982, Negm 1979, Leissing 1978, Rehg 1977, Bailey 1981, Rizzi 1989a, Maret 1996, Marini 1997]
- L-sorbose + NADH -> ? (low activity); Pseudomonas sp., Cereibacter sphaeroides, [Candida] boidinii [Schneider 1991, Schauder 1995, Vongsuvanlert 1988]
- L-threitol + NAD+ -> ?; Malus domestica, Pyrus pyrifolia [Negm 1979, Yamaguchi 1994, Oura 2000]
- L-threitol + NAD+ -> ? (low activity); Bos taurus [Marini 1997]
- meso-erythritol + NAD+ -> erythrulose + NADH (high activity); Gluconobacter oxydans [Sugisawa 2002]
- ribitol + NAD+ -> ? (60% of the activity with D-sorbitol); Solanum lycopersicum [Ohta 2005]
- Xylitol + NAD+ -> ? (29% of the activity with D-sorbitol); Solanum lycopersicum [Ohta 2005]

Cofactors:
- an NAD(H)-dependent enzyme; Komagataella pastoris [Periyasamy 2013]
- no activity with NADPH; Deinococcus geothermalis, Gluconobacter oxydans [Wulf 2012, Cui 2017]
- NAD+; Ovis aries, Malus domestica, Mus musculus, Homo sapiens, Rattus norvegicus, Canis lupus familiaris, Cavia porcellus, Scheffersomyces stipitis, Pseudomonas sp., Bacillus subtilis, Priestia megaterium, Bos taurus, Pyrus pyrifolia, Gluconobacter oxydans, Mammalia, Gallus gallus, Candida sp. HA 167, Komagataella pastoris [Leissing 1982, Jeffery 1981, Negm 1979, Dooley 1979, Gerlach 1974, Myers 1973, Rehg 1977, Smith 1962, Williams-Ashman 1957, King 1959, Bailey 1981, Rizzi 1989b, Schneider 1991, Ng 1992, Yamaguchi 1994, Lindstad 1994, Lindstad 1995, Maret 1996, Kvernmo 1996, Lindstad 1996, Takayuki 1999, Marini 2000, Oura 2000, Boguslawski 1980, Sugisawa 2002]
- NAD+; further papers [El-Kabbani 2004, Nosarszewski 2004, Pauly 2003, Karacaoglan 2005, Shibata 2000, Klimacek 2007, Periyasamy 2013]
- NAD+ (Lys294 is important in cofactor binding); Homo sapiens [El-Kabbani 2004]
- NAD+ (no activity with NADP+); Solanum lycopersicum [Ohta 2005]
- NAD+ (optimal at 0.5 mM, specific for); Gluconobacter sp. [Parmentier 2003]
- NAD+ (preferred); [Candida] boidinii [Vongsuvanlert 1988]
- NAD+ (sequence contains a NAD+-binding site); Fragaria x ananassa [Duangsrisai 2007]
- NAD+ (specific for); Rattus norvegicus, Equus caballus, Scheffersomyces stipitis, Cereibacter sphaeroides, Bos taurus, Gluconobacter oxydans [Leissing 1982, Leissing 1978, Bailey 1981, Rizzi 1989a, Schauder 1995, Marini 1997, Adachi 1999]
- NADH; Ovis aries, Malus domestica, Mus musculus, Homo sapiens, Rattus norvegicus, Canis lupus familiaris, Cavia porcellus, Scheffersomyces stipitis, Pseudomonas sp., Bacillus subtilis, Priestia megaterium, Gluconobacter oxydans, Bos taurus, Pyrus pyrifolia, Gluconobacter sp., Gallus gallus, Candida sp. HA 167, Deinococcus geothermalis, Komagataella pastoris [Leissing 1982, Jeffery 1981, Negm 1979, Dooley 1979, Gerlach 1974, Myers 1973, Rehg 1977, Smith 1962, Williams-Ashman 1957, King 1959, Bailey 1981, Rizzi 1989b, Schneider 1991, Ng 1992, Yamaguchi 1994, Lindstad 1994, Lindstad 1995, Maret 1996, Kvernmo 1996, Lindstad 1996, Takayuki 1999, Adachi 1999, Marini 2000, Oura 2000, Boguslawski 1980]
- NADH; further papers [Parmentier 2003, Marini 2005, Karacaoglan 2005, Klimacek 2007, Wulf 2012, Periyasamy 2013]
- NADH (dependent on); Gluconobacter oxydans [Cui 2017]
- NADH (preferred); [Candida] boidinii [Vongsuvanlert 1988]
- NADH (specific for); Rattus norvegicus, Equus caballus, Scheffersomyces stipitis, Cereibacter sphaeroides, Bos taurus [Leissing 1982, Leissing 1978, Bailey 1981, Rizzi 1989a, Schauder 1995, Marini 1997]
- NADP+; [Candida] boidinii [Vongsuvanlert 1988]
- NADP+ (cannot replace NAD+); Malus domestica, Rattus norvegicus, Ovis aries [Negm 1979, Leissing 1978, Rehg 1977, King 1959]
- NADP+ (exhibits 15 times higher activity in the presence of NADP+ than that of NAD+); Gluconobacter oxydans [Shibata 2000]
- NADP+ (less effective than NAD+); Ovis aries [Jeffery 1981]
- NADPH; Ovis aries, Rattus norvegicus, [Candida] boidinii [Jeffery 1981, Rehg 1977, Vongsuvanlert 1988]
- NADPH (less effective than NADH); Malus domestica [Negm 1979]

References:
[Leissing 1982] Leissing, N.; McGuinness, E.T. Sorbitol dehydrogenase from rat liver (1982), Methods Enzymol., 89, 135-140.
[Jeffery 1981] Jeffery, J.; Cummins, L.; Carlquist, M.; Jörnvall, H. Properties of sorbitol dehydrogenase and characterization of a reactive cysteine residue reveal unexpected similarities to alcohol dehydrogenases (1981), Eur. J. Biochem., 120, 229-234.
[Negm 1979] Negm, F.B.; Loescher, W.H. Detection and characterization of sorbitol dehydrogenase from apple callus tissue (1979), Plant Physiol., 64, 69-73.
[Dooley 1979] Dooley, J.F.; Turnquist, L.J.; Racich, L. Kinetic determination of serum sorbitol dehydrogenase activity with a centrifugal analyzer (1979), Clin. Chem., 25, 2026-2029.
[Leissing 1978] Leissing, N.; Mc Guinness, E.T. Rapid affinity purification and properties of rat liver sorbitol dehydrogenase (1978), Biochim. Biophys. Acta, 524, 254-261.
[Gerlach 1974] Gerlach, U.; Hiby, W. Sorbit-Dehydrogenase (1974), Methods Enzym. Anal. , 3rd Ed. (Bergmeyer, H. U. , ed. ), 1, 601-606.
[Myers 1973] Myers, J.S.; Jakoby, W.B. Effect of polyhydric alcohols on kinetic parameters of enzymes (1973), Biochem. Biophys. Res. Commun., 51, 631-636.
[Rehg 1977] Rehg, J.E.; Torack, R.M. Partial purification and characterization of sorbitol dehydrogenase from rat brain (1977), J. Neurochem., 28, 655-660.
[Smith 1962] Smith, M.G. Polyol dehydrogenase (1962), Biochem. J., 83, 135-144.
[Williams-Ashman 1957] Williams-Ashman, H.G.; Banks, J.; Wolfson, S.K. Oxidation of polyhydric alcohols by the prostate gland and seminal vesicle (1957), Arch. Biochem. Biophys., 72, 485-494.
[King 1959] King, T.E.; Mann, T. Sorbitol metabolism in spermatozoa (1959), Proc. R. Soc. Lond. B Biol. Sci., 151, 226-243.
[Bailey 1981] Bailey, J.P.; Renz, C.; McGuinness, E.T. Sorbitol dehydrogenase from horse liver: Purification, characterization and comparative properties (1981), Comp. Biochem. Physiol. B, 69, 909-914.
[Rizzi 1989a] Rizzi, M.; Harwart, K.; Erlemann, P.; Bui-Thanh, N.A.; Dellweg, H. Purification and properties of the NAD+-xylitol-dehydrogenase from the yeast Pichia stipitis (1989), J. Ferment. Bioeng., 67, 20-24.
[Rizzi 1989b] Rizzi, M.; Harwart, K.; Bui-Thanh, N.A.; Dellweg, H. A kinetic study of the NAD+-xylitol-dehydrogenase from the yeast Pichia stipitis (1989), J. Ferment. Bioeng., 67, 25-30.
[Schneider 1991] Schneider, K.H.; Giffhorn, F. Sorbitol dehydrogenase from Pseudomonas sp.: Purification, characterization and application to quantitative determination of sorbitol (1991), Enzyme Microb. Technol., 13, 332-337.
[Ng 1992] Ng, K.; Ye, R.; Wu, X.C.; Wong, S.L. Sorbitol dehydrogenase from Bacillus subtilis, purification, characterization and gene cloning (1992), J. Biol. Chem., 267, 24989-24994.
[Yamaguchi 1994] Yamaguchi, H.; Kanayama, Y.; Yamaki, S. Purification and properties of NAD-dependent sorbitol dehydrogenase from apple fruit (1994), Plant Cell Physiol., 35, 887-892.
[Lindstad 1994] Lindstad, R.I.; Hermansen, L.F.; McKinley-McKee, J.S. Inhibition and activation studies on sheep liver sorbitol dehydrogenase (1994), Eur. J. Biochem., 221, 847-854.
[Schauder 1995] Schauder, S.; Schneider, K.H.; Giffhorn, F. Polyol metabolism of Rhodobacter sphaeroides: biochemical characterization of a short-chain sorbitol dehydrogenase (1995), Microbiology, 141, 1857-1863.
[Lindstad 1995] Lindstad, R.I.; McKinley-McKee, J.S. Effect of pH on sheep liver sorbitol dehydrogenase steady-state kinetics (1995), Eur. J. Biochem., 233, 891-898.
[Maret 1996] Maret, W. Human sorbitol dehydrogenase - a secondary alcohol dehydrogenase with distinct pathophysiological roles, pH dependent kinetic studies (1996), Adv. Exp. Med. Biol., , 383-393.
[Kvernmo 1996] Kvernmo, T.; Winberg, J.O.; McKinley-McKee, J.S. Reversible and irreversible inhibition of sheep liver sorbitol dehydrogenase with Cibaron Blue 3GA and Eriochrome Black T (1996), Int. J. Biochem. Cell Biol., 28, 303-309.
[Lindstad 1996] Lindstad, R.I.; McKinley-McKee, J.S. Reversible inhibition of sheep liver sorbitol dehydrogenase by thiol compounds (1996), Eur. J. Biochem., 241, 142-148.
[Marini 1997] Marini, I.; Bucchioni, L.; Borella, P.; Del Corso, A.; Mura, U. Sorbitol dehydrogenase from bovine lens: purification and properties (1997), Arch. Biochem. Biophys., 340, 383-391.
[Takayuki 1999] Takayuki, U. Purification and properties of NAD+-dependent sorbitol dehydrogenase from Bacillus fructosus (1999), Biosci. Biotechnol. Biochem., 63, 573-574.
[Adachi 1999] Adachi, O.; Toyama, H.; Theeragool, G.; Lotong, N.; Matsushita, K. Crystallization and properties of NAD-dependent D-sorbitol dehydrogenase from Gluconobacter suboxydans IFO 3257 (1999), Biosci. Biotechnol. Biochem., 63, 1589-1595.
[Marini 2000] Marini, I.; Moschini, R.; Del Corso, A.; Mura, U. Complete protection by alpha-crystallin of lens sorbitol dehydrogenase undergoing thermal stress (2000), J. Biol. Chem., 275, 32559-32565.
[Oura 2000] Oura, Y.; Yamada, K.; Shiratake, K.; Yamaki, S. Purification and characterization of NAD+-dependent sorbitol dehydrogenase from Japanese pear fruit (2000), Phytochemistry, 54, 567-572.
[Boguslawski 1980] Boguslawski, G.; Bertch, S.W. A method for the assay of glucose isomerase activity in complex fermentation mixtures (1980), J. Appl. Biochem., 2, 367-372.
[Vongsuvanlert 1988] Vongsuvanlert, V.; Tani, Y. Characterization of D-sorbitol dehydrogenase involved in D-sorbitol production of a methanol yeast, Candida boidinii (Kloeckera sp.) No. 2201 (1988), Agric. Biol. Chem., 52, 419-426.
[Darmanin 2003] Darmanin, C.; Iwata, T.; Carper, D.A.; Sparrow, L.G.; Chung, R.P.; El-Kabbani, O. Expression, purification and preliminary crystallographic analysis of human sorbitol dehydrogenase (2003), Acta Crystallogr. Sect. D, 59, 558-560.
[Hoshino 2003] Hoshino, T.; Sugisawa, T.; Shinjoh, M.; Tomiyama, N.; Miyazaki, T. Membrane-bound D-sorbitol dehydrogenase of Gluconobacter suboxydans IFO 3255 - enzymatic and genetic characterization (2003), Biochim. Biophys. Acta, 1647, 278-288.
[Shinjoh 2002] Shinjoh, M.; Tomiyama, N.; Miyazaki, T.; Hoshino, T. Main polyol dehydrogenase of Gluconobacter suboxydans IFO 3255, membrane-bound D-sorbitol dehydrogenase, that needs product of upstream gene, sldB, for activity (2002), Biosci. Biotechnol. Biochem., 66, 2314-2322.
[Sugisawa 2002] Sugisawa, T.; Hoshino, T. Purification and properties of membrane-bound D-sorbitol dehydrogenase from Gluconobacter suboxydans IFO 3255 (2002), Biosci. Biotechnol. Biochem., 66, 57-64.
[El-Kabbani 2004] El-Kabbani, O.; Darmanin, C.; Chung, R.P. Sorbitol dehydrogenase: structure, function and ligand design (2004), Curr. Med. Chem., 11, 465-476.
[Parmentier 2003] Parmentier, S.; Arnaut, F.; Vandamme, E.J. Gluconobacter NAD-dependent polyol dehydrogenase catalyzed production of D-sorbitol and D-mannitol with coenzyme regeneration (2003), Meded. - Fac. Landbouwkd. Toegepaste Biol. Wet., 68, 215-218.
[Nosarszewski 2004] Nosarszewski, M.; Clements, A.M.; Downie, A.B.; Archbold, D.D. Sorbitol dehydrogenase expression and activity during apple fruit set and early development (2004), Physiol. Plant., 121, 391-398.
[Pauly 2003] Pauly, T.A.; Ekstrom, J.L.; Beebe, D.A.; Chrunyk, B.; Cunningham, D.; Griffor, M.; Kamath, A.; Lee, S.E.; Madura, R.; McGuire, D.; Subashi, T.; Wasilko, D.; Watts, P.; Mylari, B.L.; Oates, P.J.; Adams, P.D.; Rath, V.L. X-ray crystallographic and kinetic studies of human sorbitol dehydrogenase (2003), Structure, 11, 1071-1085.
[Philippsen 2005] Philippsen, A.; Schirmer, T.; Stein, M.A.; Giffhorn, F.; Stetefeld, J. Structure of zinc-independent sorbitol dehydrogenase from Rhodobacter sphaeroides at 2.4 A resolution (2005), Acta Crystallogr. Sect. D, D61, 374-379.
[Marini 2005] Marini, I.; Moschini, R.; Del Corso, A.; Mura, U. alpha-Crystallin: an ATP-independent complete molecular chaperone toward sorbitol dehydrogenase (2005), Cell. Mol. Life Sci., 62, 599-605.
[Karacaoglan 2005] Karacaoglan, V.; Ozer, I. Steady-state kinetic properties of sorbitol dehydrogenase from chicken liver (2005), Comp. Biochem. Physiol. B Biochem. Mol. Biol., 140, 309-312.
[Ohta 2005] Ohta, K.; Moriguchi, R.; Kanahama, K.; Yamaki, S.; Kanayama, Y. Molecular evidence of sorbitol dehydrogenase in tomato, a non-Rosaceae plant (2005), Phytochemistry, 66, 2822-2828.
[Shibata 2000] Shibata, T.; Ichikawa, C.; Matsuura, M.; Takata, Y.; Noguchi, Y.; Saito, Y.; Yamashita, M. Cloning of a gene for D-sorbitol dehydrogenase from Gluconobacter oxydans G624 and expression of the gene in Pseudomonas putida IFO3738 (2000), J. Biosci. Bioeng., 89, 463-468.
[Klimacek 2007] Klimacek, M.; Hellmer, H.; Nidetzky, B. Catalytic mechanism of Zn2+-dependent polyol dehydrogenases: kinetic comparison of sheep liver sorbitol dehydrogenase with wild-type and Glu154-Cys forms of yeast xylitol dehydrogenase (2007), Biochem. J., 404, 421-429.
[Hellgren 2007] Hellgren, M.; Kaiser, C.; de Haij, S.; Norberg, A.; Hoeoeg, J.O. A hydrogen-bonding network in mammalian sorbitol dehydrogenase stabilizes the tetrameric state and is essential for the catalytic power (2007), Cell. Mol. Life Sci., 64, 3129-3138.
[Krezel 2008] Krezel, A.; Maret, W. Thionein/metallothionein control Zn(II) availability and the activity of enzymes (2008), J. Biol. Inorg. Chem., 13, 401-409.
[Nosarzewski 2007] Nosarzewski, M.; Archbold, D.D. Tissue-specific expression of SORBITOL DEHYDROGENASE in apple fruit during early development (2007), J. Exp. Bot., 58, 1863-1872.
[Duangsrisai 2007] Duangsrisai, S.; Yamada, K.; Bantog, N.A.; Shiratake, K.; Kanayama, Y.; Yamaki, S. Presence and expression of NAD+-dependent sorbitol dehydrogenase and sorbitol-6-phosphate dehydrogenase genes in strawberry (2007), J. Hortic. Sci. Biotechnol., 82, 191-198.
[de Sousa 2008] de Sousa, S.M.; Paniago, M.D.; Arruda, P.; Yunes, J.A. Sugar levels modulate sorbitol dehydrogenase expression in maize (2008), Plant Mol. Biol., 68, 203-213.
[Cao 2009] Cao, W.; Aghajanian, H.; Haig-Ladewig, L.; Gerton, G. Sorbitol can fuel mouse sperm motility and protein tyrosine phosphorylation via sorbitol dehydrogenase (2009), Biol. Reprod., 80, 124-133.
[Lanaspa 2009] Lanaspa, M.A.; Andres-Hernando, A.; Rivard, C.J.; Dai, Y.; Li, N.; Berl, T. ZAC1 is up-regulated by hypertonicity and decreases sorbitol dehydrogenase expression, allowing accumulation of sorbitol in kidney cells (2009), J. Biol. Chem., 284, 19974-19981.
[Wang 2009] Wang, X.L.; Xu, Y.H.; Peng, C.C.; Fan, R.C.; Gao, X.Q. Ubiquitous distribution and different subcellular localization of sorbitol dehydrogenase in fruit and leaf of apple (2009), J. Exp. Bot., 60, 1025-1034.
[Landau 2010] Landau, Z.; Novotny, M.J.; Preston, G.M.; Wright, K.; Freeman, T.; Dai, H.; Thompson, J.; Oates, P.J.; Calle, R.A. Pharmacokinetics, pharmacodynamics, tolerability, and safety of a novel sorbitol dehydrogenase inhibitor in healthy participants (2010), J. Clin. Pharmacol., 50, 521-530.
[Wulf 2012] Wulf, H.; Mallin, H.; Bornscheuer, U. Protein engineering of a thermostable polyol dehydrogenase (2012), Enzyme Microb. Technol., 51, 217-224.
[Selvaraj 2016] Selvaraj, C.; Krishnasamy, G.; Jagtap, S.; Patel, S.; Dhiman, S.; Kim, T.; Singh, S.; Lee, J. Structural insights into the binding mode of D-sorbitol with sorbitol dehydrogenase using QM-polarized ligand docking and molecular dynamics simulations (2016), Biochem. Eng. J., 114, 244-256.
[Adamczyk 2016] Adamczyk, J.; Deregowska, A.; Skoneczny, M.; Skoneczna, A.; Natkanska, U.; Kwiatkowska, A.; Rawska, E.; Potocki, L.; Kuna, E.; Panek, A.; Lewinska, A.; Wnuk, M. Copy number variations of genes involved in stress responses reflect the redox state and DNA damage in brewing yeasts (2016), Cell Stress Chaperones, 21, 849-864.
[Deregowska 2015] Deregowska, A.; Skoneczny, M.; Adamczyk, J.; Kwiatkowska, A.; Rawska, E.; Skoneczna, A.; Lewinska, A.; Wnuk, M. Genome-wide array-CGH analysis reveals YRF1 gene copy number variation that modulates genetic stability in distillery yeasts (2015), Oncotarget, 6, 30650-30663.
[Periyasamy 2013] Periyasamy, S.; Govindappa, N.; Sreenivas, S.; Sastry, K. Isolation, characterization and evaluation of the Pichia pastoris sorbitol dehydrogenase promoter for expression of heterologous proteins (2013), Protein Expr. Purif., 92, 128-133.
[Cui 2017] Cui, Z.; Zhang, J.; Fan, X.; Zheng, G.; Chang, H.; Wei, W. Highly efficient bioreduction of 2-hydroxyacetophenone to (S)- and (R)-1-phenyl-1,2-ethanediol by two substrate tolerance carbonyl reductases with cofactor regeneration (2017), J. Biotechnol., 243, 1-9 .
[Dong 2019] Dong, F.; Wang, C.; Sun, X.; Bao, Z.; Dong, C.; Sun, C.; Ren, Y.; Liu, S. Sugar metabolic changes in protein expression associated with different light quality combinations in tomato fruit (2019), Plant Growth Regul., 88, 267-282 .